Possible Homo sapiens genes, matched automatically to the figure's text: LINC-ROR, DUSP7, ARF6, ZEB1, ZEB2, SMAD2

Caption: The regulatory mechanisms of linc-ROR in breast cancer. (a) Given that the binding sites between miR-145 and mRNAs of MUC1 and ARF6, linc-ROR promotes the EMT process in breast cancer by targeting miR-145; (b) linc-ROR overexpression activates TGF-β signaling pathway via upregulating the expression level of TGF-β, which triggers α-SMA and Smad2 expression, and thereby promotes the proliferation and invasion of breast cancer cells. (c) by facilitating the degradation of DUSP7, an inhibitor of MAPK/ERK signaling pathway, linc-ROR activates ERK and promotes the tamoxifen resistance and tumor growth of breast cancer. (d) linc-ROR down-regulates the sensitivity of tamoxifen in breast cancer cells by binding to the 3ʹUTR of miR-34a. (e) linc-ROR promotes EMT and tamoxifen resistance in breast cancer via acting as a molecular sponge of miR-205 and increasing the expression of ZEB1 and ZEB2.Abbreviations: MUC1, Mucin1; ARF6, ADP-ribosylation factor 6; EMT, epithelial–mesenchymal transition; DUSP7, dual specificity phosphatase 7; MAPK/ERK, mitogen-activated protein kinase/extracellular regulated protein kinases; ZEB1, zinc finger E-box binding homeobox 1.
Paper: Emerging Roles of Long Noncoding RNA Regulator of Reprogramming in Cancer Treatment. Di-Er Sun, et al. Cancer Manag Res. 2020;12:6103-6112. PMC7382586, F1
Pathway figure: Regulatory mechanisms of linc-ROR in breast cancer
